Pathway: L-methionine biosynthesis via salvage pathway
Organism: Aliivibrio salmonicida (strain LFI1238) (Vibrio salmonicida (strain LFI1238))

Class: Amino-acid biosynthesis

Sub-pathway: S-methyl-5-thio-alpha-D-ribose 1-phosphate from S-methyl-5'-thioadenosine (hydrolase route)
Step 1 of 2: 5'-methylthioadenosine/S-adenosylhomocysteine nucleosidase, gene mtnN (VSAL_I2565), UniProt B6EKZ7, EC 3.2.2.9
  S-adenosyl-L-homocysteine + H2O = S-(5-deoxy-D-ribos-5-yl)-L-homocysteine + adenine [RHEA:17805]
  S-methyl-5'-thioadenosine + H2O = 5-(methylsulfanyl)-D-ribose + adenine [RHEA:13617]
  5'-deoxyadenosine + H2O => 5-deoxy-D-ribose + adenine [RHEA:29859]
  Evidence for the pathway: by sequence model
